(CHRNA3:CHRNB2)2:CHRNA5 nAChR activated by acetylcholine. (Human)
Organism: Homo sapiens
Type: Gene Ontology causal activity model

Activities:
1. acetylcholine-gated monoatomic cation-selective channel activity, enabled by acetylcholine-gated channel complex (made of CHRNA3, CHRNA5, CHRNB2) [direct assay: PMID 20881005]
   calcium(2+) (located in extracellular region) => calcium(2+) (located in cytoplasm) [PMID 20881005]
   occurs in: presynaptic membrane [PMID 20881005]
   part of: acetylcholine receptor signaling pathway [PMID 20881005]
   small-molecule activator (+): acetylcholine

Gene products: CHRNA3, CHRNA5, CHRNB2